pk (ZFIN:ZDB-GENE-131004-1)
Organism: Danio rerio
Type: Gene Ontology causal activity model

Annotated activities:
- ZDB-GENE-131004-1 acts causally upstream of or within pigmentation [mutant phenotype: PMID 23639161]
- ZDB-GENE-131004-1 acts causally upstream of or within eye pigmentation [mutant phenotype: PMID 23639161]
- ZDB-GENE-131004-1 acts causally upstream of or within developmental pigmentation [mutant phenotype: PMID 23639161]